Translation of Structural Proteins

Organism: Homo sapiens
Source: Reactome R-HSA-9694635; GO: viral translation (GO:0019081)

This COVID-19 pathway has been created by a combination of computational inference from SARS-CoV-1 data (https://reactome.org/documentation/inferred-events) and manual curation, as described in the summation for the overall SARS-CoV-2 infection pathway.
Virus mRNA is translated according to the ribosomal scanning model. It is capped and polyadenylated, with regions of nontranslated sequences on both the 5' and 3' ends. Structural proteins are encoded after the polymerase/replicase genes by mRNAs 2 (Spike protein), 3, 4 (Envelope protein), 5 (Membrane protein), and 9. mRNA 3 and 9 are bicistronic, the proteins 3a and 9a (Nucleocapsid protein) having functions in virus assembly and structure. Translation happens in the ER with the exception of 9a which is translated by cytosolic free ribosomes (Fung and Liu, 2019).
Evidence (PubMed): 31226023

Parent pathway: Late SARS-CoV-2 Infection Events
Child pathways:
- Maturation of protein M
- Maturation of protein 3a
- Maturation of nucleoprotein
- Maturation of spike protein
- Maturation of protein E

Steps in order:

Step 1: mRNA5 is translated to protein M
Reaction: m7G(5')pppAm-capped,polyadenylated mRNA5 (MN908947.3) [cytosol] -> nascent M [endoplasmic reticulum lumen]
SARS-CoV-2 mRNA5 open reading frame has a length of 669 nt and encodes the 222 aa M protein (Wu et al, 2020).
Where:
  m7G(5')pppAm-capped,polyadenylated mRNA5 (MN908947.3): with 5'-end (N7-methyl 5'-triphospho-guanosine)-(2'-O-methyl-adenosine)(2−) residue at 1, Poly(A) at 29903
Evidence (PubMed): 32015508
Follows, from another pathway: Polyadenylation of SARS-CoV-2 subgenomic mRNAs (plus strand) (in Transcription of SARS-CoV-2 sgRNAs)
Next: Maturation of protein M
Leads on, in another pathway, to: Protein M localizes to the Golgi membrane (in Maturation of protein M); M protein gets N-glycosylated (in Maturation of protein M)

Step 2: mRNA3 is translated to protein 3a
Reaction: m7G(5')pppAm-capped,polyadenylated mRNA3 (MN908947.3) [cytosol] -> 3a(1-275) [endoplasmic reticulum lumen]
Open reading frame 3a of SARS-CoV-2 mRNA3 has a length of 828 nt and encodes the 275 aa protein 3a (Wu et al, 2020).
Where:
  m7G(5')pppAm-capped,polyadenylated mRNA3 (MN908947.3): with 5'-end (N7-methyl 5'-triphospho-guanosine)-(2'-O-methyl-adenosine)(2−) residue at 1, Poly(A) at 29903
Evidence (PubMed): 32015508
Follows, from another pathway: Polyadenylation of SARS-CoV-2 subgenomic mRNAs (plus strand) (in Transcription of SARS-CoV-2 sgRNAs)
Next: Maturation of protein 3a
Leads on, in another pathway, to: 3a translocates to the ERGIC (in Maturation of protein 3a)

Step 3: mRNA9a is translated to Nucleoprotein
Reaction: m7G(5')pppAm-capped,polyadenylated-mRNA9 (MN908947.3) -> N(2-422)
Location: cytosol
Open reading frame 9a (ORF9a) of SARS-CoV-2 mRNA9 has a length of 1,260 nt and encodes the 419 aa nucleoprotein (Wu et al, 2020).
Where:
  m7G(5')pppAm-capped,polyadenylated-mRNA9 (MN908947.3): with 5'-end (N7-methyl 5'-triphospho-guanosine)-(2'-O-methyl-adenosine)(2−) residue at 1, Poly(A) at 29903
Evidence (PubMed): 32015508
Follows, from another pathway: Polyadenylation of SARS-CoV-2 subgenomic mRNAs (plus strand) (in Transcription of SARS-CoV-2 sgRNAs)
Next: Maturation of nucleoprotein
Leads on, in another pathway, to: Unphosphorylated nucleoprotein translocates to the plasma membrane (in Maturation of nucleoprotein); SRPK1/2 phosphorylates nucleoprotein (in Maturation of nucleoprotein)

Step 4: mRNA2 is translated to Spike
Reaction: m7G(5')pppAm-capped,polyadenylated mRNA2 (MN908947.3) [cytosol] -> nascent Spike (S) [endoplasmic reticulum lumen]
SARS-CoV-2 mRNA2 open reading frame has a length of 3,822 nt and encodes the 1,273 aa spike preprotein (Wu et al, 2020).
Where:
  m7G(5')pppAm-capped,polyadenylated mRNA2 (MN908947.3): with 5'-end (N7-methyl 5'-triphospho-guanosine)-(2'-O-methyl-adenosine)(2−) residue at 1, Poly(A) at 29903
Evidence (PubMed): 32015508
Follows, from another pathway: Polyadenylation of SARS-CoV-2 subgenomic mRNAs (plus strand) (in Transcription of SARS-CoV-2 sgRNAs)
Next: Maturation of spike protein
Leads on, in another pathway, to: Spike protein gets N-glycosylated (in Maturation of spike protein)

Step 5: mRNA4 is translated to protein E
Reaction: m7G(5')pppAm-capped,polyadenylated mRNA4 (MN908947.3) [cytosol] -> nascent E [endoplasmic reticulum lumen]
SARS-CoV-2 mRNA4 open reading frame has a length of 228 nt and encodes the 75 aa Envelope small membrane protein (Wu et al, 2020).
Where:
  m7G(5')pppAm-capped,polyadenylated mRNA4 (MN908947.3): with 5'-end (N7-methyl 5'-triphospho-guanosine)-(2'-O-methyl-adenosine)(2−) residue at 1, Poly(A) at 29903
Evidence (PubMed): 32015508
Follows, from another pathway: Polyadenylation of SARS-CoV-2 subgenomic mRNAs (plus strand) (in Transcription of SARS-CoV-2 sgRNAs)
Next: Maturation of protein E
Leads on, in another pathway, to: E protein gets N-glycosylated (in Maturation of protein E); E protein gets palmitoylated (in Maturation of protein E)

Participating genes (sub-pathways included) (61): CANX, CSNK1A1, DAD1, DDOST, EDEM2, FUT8, GALNT1, GANAB, GOLGA7, GSK3A, GSK3B, MAGT1, MAN1B1, MAN2A1, MGAT1, MGAT2, MGAT4A, MGAT4B, MGAT4C, MGAT5, MOGS, OST4, OSTC, PARP10, PARP14, PARP16, PARP4, PARP6, PARP8, PARP9, PRKCSH, PRMT1, RPN1, RPN2, RPS27A, SRPK1, SRPK2, ST3GAL1, ST3GAL2, ST3GAL3, ST3GAL4, ST6GAL1, ST6GALNAC2, ST6GALNAC3, ST6GALNAC4, STT3A, STT3B, SUMO1, TMEM258, TUSC3, UBA52, UBB, UBC, UBE2I, ZDHHC11, ZDHHC2, ZDHHC20, ZDHHC3, ZDHHC5, ZDHHC8, ZDHHC9
Severe acute respiratory syndrome coronavirus 2 genes: 3a, E, M, MN908947.3, N, S